Trimethyllysine dioxygenase, mitochondrial (gene TMLHE, UniProt Q0VC74, BMDBP00622)

Organism: Bos taurus
Type: enzyme
EC: 1.14.11.8
General function: Secondary metabolites biosynthesis, transport and catabolism
Specific function: Converts trimethyllysine (TML) into hydroxytrimethyllysine (HTML).

Reactions:
N6,N6,N6-Trimethyl-L-lysine + Oxoglutaric acid + Oxygen => 3-Hydroxy-N6,N6,N6-trimethyl-L-lysine + Succinic acid + Carbon dioxide
3-Dehydroxycarnitine + Oxoglutaric acid + Oxygen => L-Carnitine + Succinic acid + Carbon dioxide

Pathways:
Amine and polyamine biosynthesis; Carnitine biosynthesis; Carnitine Synthesis (SMP0087187)

Associated metabolites:
Oxoglutaric acid; Succinic acid; N6,N6,N6-Trimethyl-L-lysine